A compound

[Properties]
* Formula: C32H64O2
* Exact mass: 480.4906
* Mol weight: 480.8494

[Classification]
* Lipids > FA  Fatty acyls > FA07 Fatty esters > FA0701 Wax monoesters

Name of this compound: Palmityl palmitate
KEGG compound C13821
Also called: Hexadecyl hexadecanoate; Hexadecanyl hexadecanoate

[Cross-references]
* CAS: 540-10-3
* PubChem: 854066
* ChEBI: 75584
* LIPIDMAPS: LMFA07010001
* 3DMET: B04591
* NIKKAJI: J65.556B
